A KEGG ortholog group

[Functional classification]
* KEGG Orthology (KO) > Brite Hierarchies > Protein families: metabolism > Amino acid related enzymes
* Amino acid related enzymes > Aminotransferase (transaminase) > Class I

The ortholog described above: aminotransferase
KEGG ortholog K10907
EC: 2.6.1.-

[Genes in model organisms]
* Bacillus subtilis subsp. subtilis 168: alaT

[Cross-references]
* COG: COG0436
